Peptidoglycan biosynthesis in Latilactobacillus sakei subsp. sakei (strain 23K) (Lactobacillus sakei subsp. sakei)

Class: Cell wall biogenesis

Member: D-alanine--D-alanine ligase, gene ddl (LCA_0049), UniProt Q38ZM8, EC 6.3.2.4
  2 D-alanine + ATP = D-alanyl-D-alanine + ADP + phosphate + H(+) [RHEA:11224]
  Cofactors: Mg(2+), Mn(2+)
  Location: Cytoplasm
  Function: Cell wall formation.
  Evidence for the pathway: by sequence model
Member: Phospho-N-acetylmuramoyl-pentapeptide-transferase, gene mraY (LCA_0746), UniProt Q38XN0, EC 2.7.8.13
  UDP-N-acetyl-alpha-D-muramoyl-L-alanyl-gamma-D-glutamyl-L-lysyl-D-alanyl-D-alanine + di-trans,octa-cis-undecaprenyl phosphate = Mur2Ac(oyl-L-Ala-gamma-D-Glu-L-Lys-D-Ala-D-Ala)-di-trans,octa-cis-undecaprenyl diphosphate + UMP [RHEA:21920]
  Cofactors: Mg(2+)
  Location: Cell membrane; Multi-pass membrane protein
  Function: Catalyzes the initial step of the lipid cycle reactions in the biosynthesis of the cell wall peptidoglycan: transfers peptidoglycan precursor phospho-MurNAc-pentapeptide from UDP-MurNAc-pentapeptide onto the lipid carrier undecaprenyl phosphate, yielding undecaprenyl-pyrophosphoryl-MurNAc-pentapeptide, known as lipid I.
  Evidence for the pathway: by sequence model
Member: UDP-N-acetylglucosamine 1-carboxyvinyltransferase 1, gene murA1 (LCA_1123), UniProt Q38WK8, EC 2.5.1.7
  phosphoenolpyruvate + UDP-N-acetyl-alpha-D-glucosamine = UDP-N-acetyl-3-O-(1-carboxyvinyl)-alpha-D-glucosamine + phosphate [RHEA:18681]
  Location: Cytoplasm
  Evidence for the pathway: by sequence model
Member: UDP-N-acetylglucosamine 1-carboxyvinyltransferase 2, gene murA2 (LCA_1628), UniProt Q38V49, EC 2.5.1.7
  phosphoenolpyruvate + UDP-N-acetyl-alpha-D-glucosamine = UDP-N-acetyl-3-O-(1-carboxyvinyl)-alpha-D-glucosamine + phosphate [RHEA:18681]
  Location: Cytoplasm
  Evidence for the pathway: by sequence model
Member: UDP-N-acetylenolpyruvoylglucosamine reductase, gene murB (LCA_1337), UniProt Q38VZ2, EC 1.3.1.98
  UDP-N-acetyl-alpha-D-muramate + NADP(+) = UDP-N-acetyl-3-O-(1-carboxyvinyl)-alpha-D-glucosamine + NADPH + H(+) [RHEA:12248]
  Cofactors: FAD
  Location: Cytoplasm
  Function: Cell wall formation.
  Evidence for the pathway: by sequence model
Member: UDP-N-acetylmuramate--L-alanine ligase, gene murC (LCA_0637), UniProt Q38XY8, EC 6.3.2.8
  UDP-N-acetyl-alpha-D-muramate + L-alanine + ATP = UDP-N-acetyl-alpha-D-muramoyl-L-alanine + ADP + phosphate + H(+) [RHEA:23372]
  Location: Cytoplasm
  Evidence for the pathway: by sequence model
Member: UDP-N-acetylmuramoylalanine--D-glutamate ligase, gene murD (LCA_0747), UniProt Q38XM9, EC 6.3.2.9
  UDP-N-acetyl-alpha-D-muramoyl-L-alanine + D-glutamate + ATP = UDP-N-acetyl-alpha-D-muramoyl-L-alanyl-D-glutamate + ADP + phosphate + H(+) [RHEA:16429]
  Location: Cytoplasm
  Function: Cell wall formation. Catalyzes the addition of glutamate to the nucleotide precursor UDP-N-acetylmuramoyl-L-alanine (UMA).
  Evidence for the pathway: by sequence model
Member: UDP-N-acetylmuramyl-tripeptide synthetase, gene murE (LCA_0280), UniProt Q38YZ5, EC 6.3.2.-
  Location: Cytoplasm
  Function: Catalyzes the addition of an amino acid to the nucleotide precursor UDP-N-acetylmuramoyl-L-alanyl-D-glutamate (UMAG) in the biosynthesis of bacterial cell-wall peptidoglycan.
  Evidence for the pathway: by sequence model
Member: UDP-N-acetylglucosamine--N-acetylmuramyl-(pentapeptide) pyrophosphoryl-undecaprenol N-acetylglucosamine transferase, gene murG (LCA_0748), UniProt Q38XM8, EC 2.4.1.227
  Mur2Ac(oyl-L-Ala-gamma-D-Glu-L-Lys-D-Ala-D-Ala)-di-trans,octa-cis-undecaprenyl diphosphate + UDP-N-acetyl-alpha-D-glucosamine = beta-D-GlcNAc-(1->4)-Mur2Ac(oyl-L-Ala-gamma-D-Glu-L-Lys-D-Ala-D-Ala)-di-trans,octa-cis-undecaprenyl diphosphate + UDP + H(+) [RHEA:23192]
  Location: Cell membrane; Peripheral membrane protein; Cytoplasmic side
  Function: Cell wall formation. Catalyzes the transfer of a GlcNAc subunit on undecaprenyl-pyrophosphoryl-MurNAc-pentapeptide (lipid intermediate I) to form undecaprenyl-pyrophosphoryl-MurNAc-(pentapeptide)GlcNAc (lipid intermediate II).
  Evidence for the pathway: by sequence model
Member: Glutamate racemase, gene murI (LCA_0405), UniProt Q38YM1, EC 5.1.1.3
  L-glutamate = D-glutamate [RHEA:12813]
  Evidence for the pathway: by sequence model
